AGPAT5 (Homo sapiens): relations recorded in Comparative Toxicogenomics Database
Pathway Commons computed the links between genes from records about chemicals. Many just mean that two genes share a chemical or a treatment in the cited papers.

AGPAT5 has its expression controlled by TNF [PMID 30547786].
AGPAT5 has its state changed by ABCB1 [PMID 25728017, 28903495]; ALAD [PMID 16341691, 19515364, 20510440, 28903495, 30025905, 30081045]; ALDH2 [PMID 28212632, 28903495]; BACH1 [PMID 28903495, 36096218]; GCLM [PMID 25728017, 28903495]; GSTT1 [PMID 25728017, 28903495]; HECTD4 [PMID 28212632, 28903495]; MT2A [PMID 22005883, 28903495]; MYL2 [PMID 28212632, 28903495]; SLC11A2 [PMID 25483413, 28903495]; SLC4A7 [PMID 17687451, 28903495]; STIM1 [PMID 24953315, 28903495]; TRPC1 [PMID 24953315, 28903495]; VDR [PMID 19515364, 20692022, 23433214, 28903495].
AGPAT5 is affected by 17beta-estradiol [PMID 31614463]; 2,3,7,8-tetrachlorodibenzodioxine [PMID 23152189]; Arsenic Trioxide [PMID 26705709]; N(alpha)-methyl-L-tryptophan [PMID 31054353]; all-trans-retinoic acid [PMID 33167477]; aristolochic acid A [PMID 33212167]; benzo[a]pyrene diol epoxide I [PMID 19150397, 20382639]; bisphenol A [PMID 20678512, 31601247, 33243503]; cadmium atom [PMID 35301059]; copper(II) sulfate [PMID 19549813]; cyclosporin A [PMID 20106945, 25562108, 27989131]; dicrotophos [PMID 28302478]; formaldehyde [PMID 20655997]; hexadecanoic acid [PMID 30547786]; ivermectin [PMID 32959892]; lead(0) [PMID 28903495]; leflunomide [PMID 28988120]; methyl methanesulfonate [PMID 23649840]; methylparaben [PMID 31745603]; nickel atom [PMID 25583101]; obeticholic acid [PMID 27939613]; oleic acid [PMID 30547786]; paracetamol [PMID 25704631, 29067470, 33387578]; urethane [PMID 28818685]; valproic acid [PMID 23179753, 25064622, 25979313, 28001369, 29154799].
AGPAT5 is affected by zoledronic acid [PMID 24714768].